# Glycoside of aldohexose
KEGG compound C03400

[Properties]
* Formula: C6H11O6R

[Cross-references]
* PubChem: 6230
* ChEBI: 5496
